Pathway figure: Canonical NFKB signalling pathway induced by TNFA and IL-1B and the role of ubiquitination
Paper: Regulation of NFκB Signalling by Ubiquitination: A Potential Therapeutic Target in Head and Neck Squamous Cell Carcinoma?. Ethan L. Morgan, et al. Cancers (Basel). 2020 Oct;12(10):2877. PMC7601648, F1
Possible Homo sapiens genes, matched automatically to the figure's text: USP48, SIAH2, USP31, TRAF2, TRADD, MYD88, IRAK1, IRAK4, ITCH, RNF11, TRAF6, TAX1BP1, CYLD, USP4, SPATA2, USP7, TRIM23, USP20, OTUB1, ING4, SOCS1, USP21, PDLIM2
Possible Mus musculus genes, matched automatically to the figure's text: Usp48, Siah2, Usp31, Traf2, Tradd, Myd88, Irak1, Irak4, Itch, Rnf11, Traf6, Tax1bp1, Cyld, Usp4, Spata2, Usp7, Trim23, Usp20, Otub1, Ing4, Socs1, Usp21, Pdlim2

Caption: The canonical NFκB signalling pathway induced by TNF-α and IL-1β and the role of ubiquitination. In TNFα signalling, binding of TNFα to its receptor TNFR1 leads to the recruitment of TRADD, TRAF2, RIP1 and cIAPs. This leads to K63-polyubiquitination on TRAF2, cIAP1/2 and RIP1, providing a binding platform for the TAK1 complex via TABIn IL-1β signalling, binding of IL-1β to its receptor IL-1R allows binding of the adapter protein MyD88 to the receptor TIR domain, resulting in the recruitment of the kinases Interleukin 1 Receptor Associated Kinase (IRAK) 1 and IRAKIRAK1 and 4 can then dissociate from the receptor and interact with the E3 ligase TRAF6, leading to the formation of K63-polyubiquitin chains on TRAF6 and IRAK1, serving as a binding platform for the TAK1 complex via TABIrrespective of the stimuli, LUBAC binding to K63-polyubiquitin chains on cIAPs stabilize the complex and induce M1-polyubiquitin chains on RIP1 and the recruitment of IKK complex via NEMO. The IKK complex is then activated by TAK1, resulting in the phosphorylation of IκBα and its subsequent proteasomal degradation. This allows nuclear translocation of the NFκB subunits and NFκB activation. The other proteins and ubiquitin linkages depicted in the figure are discussed in the text. For clarity, E2 ligases and some E3 ligases are not shown in the figure but are discussed in the text. Dark blue, core NFκB pathway components; Light blue, adapter proteins; Purple, E3 ligases; Red, Deubiquitinases.
